Equation: malonate + H(+) = acetate + CO2
Left side:
- malonate [malonate(2−)]: CHEBI:15792; formula C3H2O4, charge -2; SMILES O=C([O-])CC(=O)[O-]
- H(+) [hydron]: CHEBI:15378; formula H, charge 1; SMILES [H+]
Right side:
- acetate: CHEBI:30089; formula C2H3O2, charge -1; SMILES CC(=O)[O-]
- CO2 [carbon dioxide]: CHEBI:16526; formula CO2, charge 0; SMILES O=C=O
Reaction SMILES (left to right): O=C([O-])CC(=O)[O-].[H+]>>CC(=O)[O-].O=C=O
Status: approved, chemically balanced.

Literature: PMID:9851033, PMID:10561613, PMID:8620876, PMID:11902724, PMID:12359084, PMID:10496981, PMID:11052676, PMID:9208947

Enzyme classification: EC 4.1.1.88, biotin-independent malonate decarboxylase
Cross-references: MetaCyc RXN-19735; KEGG R09483
Rhea entry RHEA:25896.
